MDJ2
Saccharomyces cerevisiae S288C, Gene Ontology annotations (SGD)

Regulator gene: S000005272, Mdj2p

Activated targets (1):
- SSC1 (S000003806), Hsp70 family ATPase SSC1: target of ATPase activator activity, direct assay, PMID 16027163
